Organism: Mus musculus
EC: 3.2.1.18
Specific function: Catalyzes the removal of sialic acid (N-acetylneuraminic acid) moieties from glycoproteins and glycolipids. To be active, it is strictly dependent on its presence in the multienzyme complex. Appears to have a preference for alpha 2-3 and alpha 2-6 sialyl linkage.
Domains: BNR_2 (PF13088)

Reactions:
Galactosylceramide + N-Acetylneuraminic acid = GM4 + Water (experimental data; R04018)

Pathways:
Lysosome (map04142); Other glycan degradation (map00511); Sphingolipid metabolism (map00600)

Gene Ontology:
Biological process: regulation of myoblast proliferation; positive regulation of neuron projection development; oligosaccharide catabolic process; ganglioside catabolic process
Cellular component: lysosomal membrane; cytoplasmic vesicle; intracellular membrane-bounded organelle; lysosomal lumen; cell junction; cell surface; membrane; lysosome; plasma membrane; cytoplasm
Molecular function: exo-alpha-(2->3)-sialidase activity; exo-alpha-(2->6)-sialidase activity; exo-alpha-(2->8)-sialidase activity; exo-alpha-sialidase activity; alpha-sialidase activity

References:
PMID 15489334, PMID 14656967, PMID 9384611, PMID 21183079, PMID 9363440, PMID 9425240

Protein: Sialidase-1 (gene NEU1, UniProt O35657, HMDBP14304); also called G9 sialidase, Lysosomal sialidase, N-acetyl-alpha-neuraminidase 1